Igbp1: innate immunity interactions
Curated in InnateDB. Organism: Mus musculus.

- PPP4C physically interacts with Igbp1 (physical interaction). anti tag coimmunoprecipitation, kidney cell line, PMID 16769727
- PPP6C physically interacts with Igbp1 (physical interaction). anti tag coimmunoprecipitation, kidney cell line, PMID 16769727